Candidate Homo sapiens genes, from OCR of the figure and alias matching: MAPK8, MAPK9, MAPK10

Caption: Schematic diagram of JNK signaling in the tubular epithelial cell response to damage. Many insults to the tubular epithelial cell, such as oxidative stress and nephrotoxins, as well as cytokines and growth factors can result in activation of the JNK pathway. JNK signaling in tubular epithelial cells can result in tubular cell damage and consequent tubulointerstitial damage via three pathways. (1) JNK activation can directly induce apoptosis and necrosis via mitochondrial dependent mechanisms. (2) JNK phosphorylates a number of transcription factors (e.g., c-Jun, SMAD3, ATF2) resulting in tubular production of pro-inflammatory and pro-fibrotic molecules that promote recruitment and activation of macrophages and myofibroblasts. (3) JNK activation is implicated TGF-β induced de-differentiation of tubular cells toward a partial mesenchymal phenotype with production of pro-fibrotic factors. This switch toward a pro-fibrotic mesenchymal phenotype can also be induced by JNK-dependent arrest at the G2/M phase of the cell cycle when tubular cells are undergoing a repair response.
Paper: The JNK Signaling Pathway in Renal Fibrosis. Keren Grynberg, et al. Front Physiol. 2017;8:829. PMC5660697, Figure 3
Pathway figure: Schematic diagram of JNK signaling in the tubular epithelial cell response to damage
